MNXR157890: Metabolism (Formation/Degradation) of GlyValHis

Reaction: L-histidine + L-valine + glycine = Glycyl-Valyl-Histidine + 2 H2O
Mass and charge balanced.
Compounds:
- L-histidine (MNXM1107769; chebi:57595), C6H9N3O2, charge 0, SMILES [NH3+][C@@H](CC1=CNC=N1)C(=O)[O-]
- L-valine (MNXM199; chebi:57762), C5H11NO2, charge 0, SMILES CC(C)[C@H]([NH3+])C(=O)[O-]
- glycine (MNXM29; chebi:57305), C2H5NO2, charge 0, SMILES [NH3+]CC(=O)[O-]
- Glycyl-Valyl-Histidine (MNXM744728; biggM:glyvalhis), C13H21N5O4, charge 0, SMILES CC(C)[C@H](NC(=O)CN)C(=O)N[C@H](CC1=CNC=N1)C(=O)O
- H2O (WATER; mnx:WATER), H2O, charge 0, SMILES [H]O[H]

The same reaction in each source database:
- BiGG GLYVALHISr (Metabolism (Formation/Degradation) of GlyValHis): Glycine + L-Histidine + L-Valine = 2 H2O H2O + Glycyl-Valyl-Histidine
- VMH GLYVALHISr: 2 Water + Glycyl-Valyl-Histidine => Glycine + L-histidine + L-valine
